DDIT3
Type: protein
Organism: Homo sapiens
Identifier: P35638
Protein name: DNA damage-inducible transcript 3 protein

Curated causal relations that act on it:
MAPK14 (Mitogen-activated protein kinase 14) up-regulates the activity of DDIT3 by phosphorylation at Ser82 (STSQSPHsPDSSQSS), Ser79 (EVTSTSQsPHSPDSS).
  Evidence (PMID 8650547; in vitro): CHOP, a member of the C/EBP family of transcription factors, mediates effects of cellular stress on growth and differentiation. It accumulates under conditions of stress and undergoes inducible phosphorylation on two adjacent serine residues (78 and 81). In vitro, CHOP is phosphorylated on these residues by p38 mitogen-activated protein kinase (MAP kinase).
  Evidence (PMID 8650547; Homo sapiens): ...undergoes inducible phosphorylation on two adjacent serine residues (78 and 81). In vitro, chop is phosphorylated on these residues by p38 mitogen-activated protein kinase (map kinase). phosphorylation of chop on these residues enhanced its ability to function as a transcriptional activator.

p38 (protein family: MAPK13, MAPK12, MAPK11, MAPK14) up-regulates the activity of DDIT3 by phosphorylation.
  Evidence (PMID 8650547; in vitro): Stress-Induced Phosphorylation and Activation of the Transcription Factor CHOP (GADD153) by p38 MAP Kinase

ATF4 (Cyclic AMP-dependent transcription factor ATF-4) increases the expression of DDIT3 by transcriptional regulation.
  Evidence (PMID 31226023; Homo sapiens): ATF4 also induces another bZIP protein C/EBP-homologous protein (CHOP), which is responsible for triggering apoptosis in cells under prolonged ER stress. ATF4 and CHOP further induce growth arrest and DNA damage–inducible protein 34 (GADD34),a regulatory subunit of protein phosphatase 1 (PP1) that dephosphorylates eIF2α. This negative feedback mechanism enables protein synthesis to resume after resolution of ER stress.

ATF6 (Cyclic AMP-dependent transcription factor ATF-6 alpha) increases the expression of DDIT3 by transcriptional regulation.
  Evidence (PMID 31226023; Homo sapiens): Apart from ER protein chaperones, ATF6 also induces the expression of CHOP and XBP1, thereby connecting the three UPR branches into an integrated signaling network

JUN (Transcription factor Jun) increases the expression of DDIT3 by transcriptional regulation (indirect).
  Evidence (PMID 19299913; Rattus norvegicus): Promoter deletion and reporter analysis revealed that hypoxia transcriptionally activates a GADD153 promoter through the AP-1 element in neonatal cardiomyocytes. Ectopic overexpression of GADD153 resulted in the downregulation of CARP expression.

S (Spike glycoprotein, Severe acute respiratory syndrome-related coronavirus) increases the expression of DDIT3 by transcriptional regulation (indirect).
  Evidence (PMID 16940539; Homo sapiens): Perturbation of the function of endoplasmic reticulum (ER) causes stress leading to the activation of cell signaling pathways known as the unfolded protein response (UPR). Severe acute respiratory syndrome (SARS) coronavirus (SARS-CoV) uses ER as a site for synthesis and processing of viral proteins. In this report, we demonstrate that infection with SARS-CoV induces the UPR in cultured cells. A comparison with M, E, and NSP6 proteins indicates that SARS-CoV spike (S) protein sufficiently induces transcriptional activation of several UPR effectors, including glucose-regulated protein 78 (GRP78), GRP94, and C/EBP homologous protein.

ZNF804A (Zinc finger protein 804A) increases the expression of DDIT3 by transcriptional regulation.
  Evidence (PMID 23434502; Homo sapiens, HEK-293 cell): ZNF804A has been implicated in susceptibility to schizophrenia by several genome-wide association studies (GWAS), follow-up association studies and meta-analyses. ZNF804A was identified as a schizophrenia-associated gene by GWAS and was predicted to play a role in DNA binding and transcription To identify the genes that are affected by ZNF804A, we manipulated the expression of the ZNF804A protein in HEK293 human embryonic kidney cell lines and performed a cDNA microarray analysis followed by qPCR. We found that ZNF804A-overexpression up-regulated four genes (ANKRD1, INHBE, PIK3AP1, and DDIT3) and down-regulated three genes (CLIC2, MGAM, and BIRC3).

CSNK2A1 (Casein kinase II subunit alpha) down-regulates the activity of DDIT3 by phosphorylation at Ser30 (EDLQEVLsSDENGGT), Ser31 (DLQEVLSsDENGGTY), Ser15 (FSFGTLSsWELEAWY), Ser14 (PFSFGTLsSWELEAW).
  Evidence (PMID 12876286; Homo sapiens, HeLa cell): CHOP transcription factor phosphorylation by casein kinase 2 inhibits transcriptional activation.   The serine to alanine substituted site CHOP mutant was not phosphorylated by CK2, indicating that serines 14–15 and 30–31 of CHOP are the CK2 phosphoacceptor sites

PRKAA1 (5'-AMP-activated protein kinase catalytic subunit alpha-1) down-regulates the activity of DDIT3 by phosphorylation at Ser30 (EDLQEVLsSDENGGT).
  Evidence (PMID 27650555; Mus musculus): Here, we report that phosphorylation of CHOP at Ser30 by AMPKα1 triggers CHOP degradation resulting in reduced macrophage apoptosis and subsequent ameliorated plaque vulnerability in vivo.

PRKAA1 (5'-AMP-activated protein kinase catalytic subunit alpha-1) down-regulates the quantity of DDIT3 by phosphorylation at Ser30 (EDLQEVLsSDENGGT).
  Evidence (PMID 27650555; Homo sapiens): Here, we report that phosphorylation of CHOP at Ser30 by AMPKα1 triggers CHOP degradation resulting in reduced macrophage apoptosis and subsequent ameliorated plaque vulnerability in vivo . XREF_FIG showed the deletion of Ampkalpha1 but not Ampkalpha2 significantly increased CHOP protein levels in macrophages.

PIGBOS1 (Protein PIGBOS1) represses the expression of DDIT3 by transcriptional regulation (indirect).
  Evidence (PMID 31653868; Homo sapiens): We then confirmed via Western blot that TM treatment of PIGBOS-KD cells led to higher ATF4 and CHOP protein levels (Supplementary Fig. 13h). These data identified PIGBOS as a heretofore unknown mitochondrial regulator of UPR, and the only known microprotein linked to the regulation of cell stress or inter-organelle signaling. Upon UPR induction with TM, the loss of PIGBOS led to dramatic increases in the levels of all UPR target genes measured, indicating increased UPR signaling across all the branches (IRE1, PERK, and ATF6) (Fig. 6d and Supplementary Fig. 14a). Meanwhile, PIGBOS overexpressing cells showed the opposite effect, in which the UPR target genes showed less UPR activation, indicating a tunable modulation of ER stress by PIGBOS microprotein levels